Possible routes of lipid oversupply-induced insulin resistances associated with mitochondrial and endoplasmic reticulum (ER) stress
Omega-3 Fatty Acids and Insulin Resistance: Focus on the Regulation of Mitochondria and Endoplasmic Reticulum Stress. Marilena Lepretti, et al. Nutrients. 2018 Mar;10(3):350. PMC5872768, Figure 1

Overview of possible routes of lipid oversupply-induced insulin resistances associated with mitochondrial and endoplasmic reticulum (ER) stress. (Orange arrow) Mitochondrial dysfunction and lipotoxicity theory: lipid oversupply elicits reduction in mitochondrial β-oxidation that induces cytosolic ectopic accumulation of fatty acid metabolites, such as diacylglycerol and ceramides. These lipid metabolites impair insulin signalling pathways, directly or indirectly, through the activation of an inflammasome/pro-inflammatory pathway. (Blue arrow) ROS implication: lipid overload induces an increase in mitochondrial β-oxidation that stimulates ROS production. ROS can directly target protein involved in the glucose uptake process or activate the inflammasome, which initiates a series of inflammatory reactions in response to stress. ROS production may be also induced by excessive mitochondrial Ca2+ influx from ER. (Black arrow) ER stress induced by lipid oversupply directly actives inflammatory pathways and impairs insulin action. On the other hand, ER stress also trigger Ca2+ mobilization towards mitochondria through mitochondria-associated endoplasmic reticulum membrane (MAM), where Mfn2 play a regulatory role. The subsequent opening of the mitochondrial transition pore leads to activation of inflammasome and inflammatory pathways.

Text mining of the figure suggests these Homo sapiens genes: MFN2, GPR75, MFN1, IRS1
